(1S)-1-[(2S)-2-amino-4-methylpentanamido]ethyl(methoxy)phosphinate (cpd46106) in ModelSEED biochemistry

formula C9H21N2O4P, charge 0, mass 253.258; SMILES COP(=O)([O-])[C@@H](C)NC(=O)[C@@H]([NH3+])CC(C)C; InChIKey FAFZUMKTUFBUAA-YUMQZZPRSA-N

MetaCyc CPD-22779

Formed in:
- S-Adenosyl-L-methionine + hydrogen (1S)-1-[(2S)-2-amino-4-methylpentanamido]ethylphosphonate => S-Adenosyl-homocysteine + H+ + (1S)-1-[(2S)-2-amino-4-methylpentanamido]ethyl(methoxy)phosphinate (rxn60596)
Consumed in:
- O2 + 2-Oxoglutarate + (1S)-1-[(2S)-2-amino-4-methylpentanamido]ethyl(methoxy)phosphinate => H2O + CO2 + Succinate + H+ + 1-[(2S)-2-amino-4-methylpentanamido]ethenyl(methoxy)phosphinate (rxn58369)